MNXR174239: AiiA lactonase

Reaction: Acyl-homoserine-lactones (MNXM491062) + H2O (WATER) = Acyl-homoserines (MNXM491063)
Not balanced or not checked.
Compounds:
- Acyl-homoserine-lactones (MNXM491062; seedM:cpd22307), C5H6NO3*, charge 0, SMILES [*]C(=O)N[C@H]1CCOC1=O
- H2O (WATER; mnx:WATER), H2O, charge 0, SMILES [H]O[H]
- Acyl-homoserines (MNXM491063; seedM:cpd22308), C5H7NO4*, charge -1, SMILES [*]C(=O)N[C@@H](CCO)C(=O)[O-]
EC numbers: 3.1.1.81 (quorum-quenching N-acyl-homoserine lactonase)

The same reaction in each source database:
- ModelSEED rxn17784 (AiiA lactonase; 3.1.1.81-RXN.c; AHL lactonase; AHL-degrading enzyme; AHL-inactivating enzyme; AHLase; AhlD; AhlK; AiiA; AiiA-like protein; AiiB; AiiC; AttM; N-acyl homoserine lactonase; N-acyl homoserine lactone hydrolase; N-acyl-L-homoserine lactone hydrolase; N-acyl-L-homoserine-lactone lactonohydrolase; N-acyl-homoserine lactone lactonase; acyl homoserine degrading enzyme; acyl-homoserine lactone acylase; delactonase; lactonase-like enzyme; quorum-quenching N-acyl homoserine lactone hydrolase; quorum-quenching N-acyl-homoserine lactonase; quorum-quenching lactonase): H2O + Acyl-homoserine-lactones = H+ + Acyl-homoserines
